Glycerin Drug Metabolism (SMP0130649)

Organism: Homo sapiens
Category: Metabolite Pathway / Metabolic

Description:
Glycerin is a drug that is not metabolized by the human body as determined by current research and biotransformer analysis. Glycerin passes through the liver and is then excreted from the body mainly through the kidney.

Proteins:
Solute carrier organic anion transporter family member 1B1 (SLCO1B1, Q9Y6L6)

Compounds and other labels in the diagram:
Liver

References:
PMID 29126136, PMID 10358072, PMID 10601278, PMID 10644574